Schematic diagram of the signaling of the phosphatidylinositol 3-kinase (PI3K)/Akt pathway involved in human cancers
Molecular mechanisms regulating the hormone sensitivity of breast cancer. Eriko Tokunaga, et al. Cancer Sci. 2014 Nov;105(11):1377-1383. PMC4462367, F2

A schematic diagram of the signaling of the phosphatidylinositol 3-kinase (PI3K)/Akt pathway involved in human cancers. Akt is activated by Class I PI3K, composed of two subunits, p110 and p85. Akt is activated by phosphorylation at Thr308 by PDK-1 and at Ser473 by mTORC2. This pathway is negatively regulated by phosphatase and tensin homolog deleted on chromosome 10 (PTEN) and inositol polyphosphate-4-phosphate, type II (INPP4B). Activated Akt phosphorylates its substrates, then regulates a wide range of target proteins and has multiple cellular functions, including effects on cell survival, cell cycle progression, cell growth and other processes.

Candidate Homo sapiens genes, from OCR of the figure and alias matching: EGFR, PDK1, RICTOR, PTEN, INPP4B, TSC2, TSC1, GSK3B, BAD, MDM2, CCND1, EIF4E
